atl1 (ZFIN:ZDB-GENE-030131-8003)
Organism: Danio rerio
Type: Gene Ontology causal activity model

Annotated activities:
- atl1 acts causally upstream of or within determination of dorsal identity [PMID 20935645]
- atl1 acts causally upstream of or within negative regulation of BMP signaling pathway [PMID 20935645]
Other statements:
- atl1 (located in late endosome) [PMID 20935645]